MNXR205724: reaction in the MetaNetX namespace

Reaction: 2 Ferricytochrome c + NADPH = 2 Ferrocytochrome C + H(+) + NADP(+)
Mass and charge balanced.
Compounds:
- Ferricytochrome c (MNXM1582433; vmhM:ficytC), C42H52FeN8O6S2, charge 1, SMILES CN=C(O)C(N)CSC(C)C1=C(C)/C2=C/C3=C(C(C)SCC(N)C(=O)[N-]C)C(C)=C(/C=C4NC(=C\C5=N/C(=C\C1=N2)C(C)=C5CCC(=O)O)/C(CCC(=O)[O-])=C\4C)N3.[Fe+3]
- NADPH (MNXM738702; chebi:57783), C21H26N7O17P3, charge -4, SMILES NC(=O)C1=CN([C@@H]2O[C@H](COP(=O)([O-])OP(=O)([O-])OC[C@H]3O[C@@H](N4C=NC5=C4N=CN=C5N)[C@H](OP(=O)([O-])[O-])[C@@H]3O)[C@@H](O)[C@H]2O)C=CC1
- Ferrocytochrome C (MNXM1582439; vmhM:focytC), C42H52FeN8O6S2, charge 0, SMILES CN=C(O)C(N)CSC(C)C1=C(C)/C2=C/C3=C(C(C)SCC(N)C(=O)[N-]C)C(C)=C(/C=C4NC(=C\C5=N/C(=C\C1=N2)C(C)=C5CCC(=O)O)/C(CCC(=O)[O-])=C\4C)N3.[Fe+2]
- H(+) (MNXM1; mnx:PROTON), H, charge 1, SMILES [H+]
- NADP(+) (MNXM5; chebi:58349), C21H25N7O17P3, charge -3, SMILES NC(=O)C1=CC=C[N+]([C@@H]2O[C@H](COP(=O)([O-])OP(=O)([O-])OC[C@H]3O[C@@H](N4C=NC5=C4N=CN=C5N)[C@H](OP(=O)([O-])[O-])[C@@H]3O)[C@@H](O)[C@H]2O)=C1

The same reaction in each source database:
- VMH HMR_9501: h + Nicotinamide adenine dinucleotide phosphate + 2 Ferrocytochrome C => Nicotinamide adenine dinucleotide phosphate - reduced + 2 Ferricytochrome c
